ModelSEED model template for microbial. Each reaction is followed by the functional roles that bring it into a model.

Elaeagnine => Tryptamine (rxn15739; gapfilling)
Corynantheal <=> 3 H+ + Cinchonidinone (rxn15747; gapfilling)
Futalosine => Chorismate (rxn15753; conditional)
dTDP 1-ester with (6S)-5,6-dihydro-4-hydroxy-6-methyl-5-oxo-2H-pyran <=> dTDP-3,4-dioxo-2,6-dideoxy-L-glucose (rxn15756; gapfilling)
H2O + beta-D-Mannoside => ROH + alpha-D-Mannose (rxn15766; gapfilling)
H2O + beta-D-Mannoside => beta-D-Mannose + ROH (rxn15767; gapfilling)
ATP + N-Acetyl-D-hexosamine => ADP + H+ + N-Acetyl-alpha-D-glucosamine 1-phosphate (rxn15880; gapfilling)
H2O + Pheophorbide a <=> H+ + Methanol + C-132-Carboxypyropheophorbide a (rxn15884; conditional)
H2O + O2 + N8-Acetylspermidine => H2O2 + 1,3-Propanediamine + N4-Acetylaminobutanal (rxn15945; conditional)
CoM + HTP => 2 H+ + CoM-S-S-CoB (rxn15959; conditional)
Formate => CO2 + H+ (rxn15960; gapfilling)
2-Oxo-4-hydroxy-5-aminovalerate => NH3 + 2,5-Dioxopentanoate (rxn16113; gapfilling)
H+ + (S)-Hydroxynitrile <=> HCN + RCHO (rxn16200; conditional)
  requires: (S)-hydroxynitrile lyase (EC 4.1.2.47)
Landomycin E => Landomycin J (rxn16201; gapfilling)
1-Alcohol + 2 Oxidized azurin <=> 2 H+ + RCHO + 2 Reduced azurin (rxn16324; conditional)
  requires: alcohol dehydrogenase (azurin) (EC 1.1.9.1)
NAD + ACP + Long-chain aldehyde <=> NADH + H+ + Acyl-[acyl-carrier protein] (rxn16326; conditional)
NADP + ACP + Long-chain aldehyde <=> NADPH + H+ + Acyl-[acyl-carrier protein] (rxn16327; conditional)
H2O + O2 + Saccharopine => L-Glutamate + H2O2 + Allysine (rxn16337; conditional)
H+ + Carboxybiotinyl-[protein] => CO2 + Biotinyl-[protein] (rxn16351; conditional)
H2O + Ciratin => Hesperetin + Rutinose (rxn16376; conditional)
H2O + Angiotonin <=> L-Phenylalanine + Angiotensin (1-7) (rxn16377; conditional)
H2O + Anandamide <=> Aminoethanol + Arachidonate (rxn16378; conditional)
H2O + Oleamide => NH3 + Oleate (rxn16379; conditional)
H2O + CDPcholine => CMP + 2 H+ + Phosphocholine (rxn16380; conditional)
NAD + D-Arabinitol 1-phosphate <=> NADH + H+ + D-Xylulose5-phosphate (rxn16386; conditional)
  requires: D-arabitol-phosphate dehydrogenase (EC 1.1.1.301)
NADP + Germacra-1(10),4,11(13)-trien-12-ol <=> NADPH + H+ + Germacra-1(10),4,11(13)-trien-12-al (rxn16388; conditional)
  requires: germacrene A alcohol dehydrogenase (EC 1.1.1.314)
H2O + NADP + 3,4-Didehydroadipyl-CoA semialdehyde <=> NADPH + 2 H+ + 3,4-Didehydroadipyl-CoA (rxn16398; conditional)
2 H2O + 2,3-Dihydro-2,3-dihydroxybenzoyl-CoA <=> Formate + H+ + 3,4-Didehydroadipyl-CoA semialdehyde (rxn16400; conditional)
NAD + 2 Glutathione amide <=> NADH + H+ + Glutathione amide disulfide (rxn16405; conditional)
H2O2 + 2 Glutathione amide => 2 H2O + Glutathione amide disulfide (rxn16407; conditional)
  requires: glutathione amide-dependent peroxidase (EC 1.11.1.17)
H2O + 4'-O-Demethylrebeccamycin <=> beta-D-Glucose + Dichloroarcyriaflavin A (rxn16412; gapfilling)
S-Adenosyl-L-methionine + 4'-O-Demethylrebeccamycin <=> S-Adenosyl-homocysteine + H+ + Rebeccamycin (rxn16413; conditional)
O2 + Dinoflagellate luciferin => H2O + hn + Oxidized dinoflagellate luciferin (rxn16415; conditional)
NADH + O2 + H+ + Pyrrole-2-carboxylate => H2O + NAD + 5-Hydroxypyrrole-2-carboxylate (rxn16429; conditional)
ATP + CoA + 3-Hydroxybenzoate => PPi + AMP + 3-Hydroxybenzoyl-CoA (rxn16432; conditional)
O2 + all-trans-8'-Apo-beta-carotenal => Retinal + (2E,4E,6E)-2,6-Dimethylocta-2,4,6-trienedial (rxn16443; conditional)
  requires: all-trans-8'-apo-beta-carotenal 15,15'-oxygenase (EC 1.13.11.75)
NADPH + O2 + H+ + Pratensein => 2 H2O + NADP + 5-Hydroxypseudobaptigenin (rxn16444; conditional)
Phosphate + beta-D-Galactosyl-(1->4)-L-rhamnose => D-Galactose 1-phosphate + L-Rhamnose (rxn16474; conditional)
Phosphate + beta-D-Galactosyl-(1->4)-L-rhamnose => D-Galactose 1-phosphate + beta-L-Rhamnose (rxn16475; gapfilling)
Phosphate + beta-D-Galactosyl-(1->4)-L-rhamnose => D-Galactose 1-phosphate + alpha-L-Rhamnose (rxn16476; gapfilling)
H2O + Fluoroacetyl-CoA => CoA + H+ + HFA (rxn16487; conditional)
H2O + 1,2-Diacyl-sn-glycerol 3-diphosphate => Phosphate + 2 H+ + 1,2-diacyl-sn-glycerol 3-phosphate (rxn16488; conditional)
H2O + H+ + N-Acyl-L-homoserine lactone => Carboxylic acid + L-Homoserine lactone (rxn16489; conditional)
H2O + (R)-Piperazine-2-carboxamide => NH3 + (R)-Piperazine-2-carboxylic acid (rxn16490; conditional)
H2O + beta-Alaninamide => NH3 + beta-Alanine (rxn16491; conditional)
H2O + (S)-Piperazine-2-carboxamide => NH3 + (S)-Piperazine-2-carboxylic acid (rxn16492; conditional)
H2O + L-Prolinamide => NH3 + L-Proline (rxn16493; conditional)
H2O + 1-O-[2-(Acetylamino)-2-deoxy-alpha-D-glucopyranosyl]-D-myo-Inositol <=> Acetate + H+ + 1-O-(2-Amino-2-deoxy-alpha-D-glucopyranosyl)-1D-myo-inositol (rxn16494; conditional)
streptothricin F acid => H2O + Streptothricin F (rxn16500; conditional)
H2O + H+ + 5-Nitroanthranilate <=> NH3 + 5-Nitrosalicylate (rxn16504; conditional)
NAD + Reduced flavin <=> NADH + 2 H+ + Flavin (rxn16505; conditional)
2 H2O + Fumonisin B1 => 2 H+ + 2 tricarballylate + Aminopentol (rxn16519; conditional)
H2O + (S)-Piperidine-2-carboxamide => NH3 + L-Pipecolate (rxn16524; conditional)
threo-3-Hydroxy-D-aspartate => NH3 + Oxaloacetate (rxn16527; conditional)
(R)-3-Hydroxyacyl-CoA <=> H2O + trans-2-Enoyl-CoA (rxn16544; conditional)
9(S)-HPOD <=> H2O + Colneleate (rxn16545; conditional)
D-5-Monosubstituted hydantoin <=> L-5-Monosubstituted hydantoin (rxn16550; gapfilling)
threo-3-Hydroxy-D-aspartate <=> Glycine + Glyoxalate (rxn16563; gapfilling)
D-erythro-3-Hydroxyaspartate <=> Glycine + Glyoxalate (rxn16564; gapfilling)
H2O + Peptideglycan(N-acetyl-D-glucosamine) <=> Acetate + Peptidoglycan-D-glucosamine (rxn16567; conditional)
H2O + trans-Permethrin <=> H+ + (3-Phenoxyphenyl)methanol + (1S,3R)-3-(2,2-Dichloroethenyl)-2,2-dimethylcyclopropanecarboxylate (rxn16572; conditional)
ATP + Hygromycin B => ADP + H+ + 4-O-Phosphohygromycin B (rxn16577; conditional)
S-Adenosyl-L-methionine + Demethylmenaquinol => S-Adenosyl-homocysteine + H+ + Menaquinol (rxn16584; conditional)
S-Adenosyl-L-methionine + 2-Methoxy-6-all-trans-polyprenyl-1,4-benzoquinol => S-Adenosyl-homocysteine + H+ + 6-Methoxy-3-methyl-2-all-trans-polyprenyl-1,4-benzoquinol (rxn16585; conditional)
CMP-KDO + kdo2-lipid iva => CMP + H+ + alpha-Kdo-(2->8)-alpha-Kdo-(2->4)-alpha-Kdo-(2->6)-lipid IVA (rxn16607; conditional)
1,1'-Dihydroxy-1,1',2,2'-tetrahydrolycopene <=> H2O + Rhodopin (rxn16632; conditional)
  requires: carotenoid 1,2-hydratase (EC 4.2.1.131)
H+ + Pyrrole-2-carboxylate => CO2 + Pyrrole (rxn16636; conditional)
H2O + Pyrrole-2-carboxylate => H2CO3 + Pyrrole (rxn16637; conditional)
NADP + Raucaffrinoline <=> NADPH + H+ + Perakine (rxn16647; conditional)
  requires: perakine reductase (EC 1.1.1.317)
O2 + Prosolanapyrone II => H2O2 + Prosolanapyrone III (rxn16648; conditional)
  requires: prosolanapyrone-II oxidase (EC 1.1.3.42)
NADPH + O2 + H+ + Pentalenene => H2O + NADP + Pentalen-13-ol (rxn16653; conditional)
NADPH + O2 + 2 H+ + 1-Hydroxy-2-naphthoate => H2O + NADP + CO2 + 1,2-Naphthalenediol (rxn16659; conditional)
2 S-Adenosyl-L-methionine + dTDP-3-amino-3,6-dideoxy-alpha-D-galactopyranose => 2 S-Adenosyl-homocysteine + 2 H+ + dTDP-3-dimethylamino-3,6-dideoxy-alpha-D-galactopyranose (rxn16662; gapfilling)
S-Adenosyl-L-methionine + Mycinamicin VI <=> S-Adenosyl-homocysteine + H+ + Mycinamicin III (rxn16663; conditional)
H2O + Retinyl ester <=> Fatty acid + 13-cis-Retinol (rxn16667; conditional)
H2O + 8-Oxo-dGTP => PPi + 8-Oxo-dGMP (rxn16673; conditional)
H2O + 2-Hydroxy-dATP => PPi + H+ + 2-Hydroxy-dAMP (rxn16674; conditional)
NADPH + O2 + H+ + 9beta-Pimara-7,15-diene => H2O + NADP + 9beta-Pimara-7,15-dien-19-ol (rxn16703; conditional)
NADPH + O2 + H+ + Taxusin => H2O + NADP + 7beta-Hydroxytaxusin (rxn16709; conditional)
S-Adenosyl-L-methionine + 3-Methoxy-4',5-dihydroxy-trans-stilbene <=> S-Adenosyl-homocysteine + H+ + Pterostilbene (rxn16711; conditional)
H2O + H+ + 8-Oxoguanine => NH3 + Urate (rxn16715; conditional)
H2O + 8-Oxo-dGDP => Phosphate + 8-Oxo-dGMP (rxn16716; conditional)
H2O + P1,P6-Bis(5'-adenosyl)hexaphosphate => 2 ATP + 2 H+ (rxn16718; conditional)
H2O + P1,P6-Bis(5'-adenosyl)hexaphosphate <=> AMP + 2 H+ + Adenosine 5'-pentaphosphate (rxn16719; conditional)
H2O + Bis(5'-adenosyl) pentaphosphate => AMP + 2 H+ + Adenosine tetraphosphate (rxn16720; conditional)
NADP + (S)-Benzoin <=> NADPH + H+ + Benzil (rxn16772; conditional)
  requires: benzil reductase [(S)-benzoin forming] (EC 1.1.1.320)
NADP + (R)-Benzoin <=> NADPH + H+ + Benzil (rxn16773; conditional)
  requires: benzil reductase [(R)-benzoin forming] (EC 1.1.1.321)
Phosphate + Nigerose => D-Glucose + beta-D-Glucose 1-phosphate (rxn16781; conditional)
Phosphate + Nigerose => beta-D-Glucose + beta-D-Glucose 1-phosphate (rxn16782; gapfilling)
Phosphate + Nigerose => beta-D-Glucose 1-phosphate + alpha-D-Glucose (rxn16783; gapfilling)
Phosphate + 4-O-beta-D-Mannopyranosyl-D-glucopyranose => D-Glucose + D-Mannose1-phosphate (rxn16786; conditional)
Phosphate + 4-O-beta-D-Mannopyranosyl-D-glucopyranose => beta-D-Glucose + D-Mannose1-phosphate (rxn16787; gapfilling)
Phosphate + 4-O-beta-D-Mannopyranosyl-D-glucopyranose => D-Mannose1-phosphate + alpha-D-Glucose (rxn16788; gapfilling)
H2O + H+ + (Z)-3-Ureidoacrylate peracid => CO2 + NH3 + (Z)-3-Peroxyaminoacrylate (rxn16795; conditional)
H+ + Ethylmalonyl-CoA => CO2 + Butyryl-CoA (rxn16805; conditional)
H2O + (2Z,4Z)-2-Hydroxyhexa-2,4-dienoate => 4-Hydroxy-2-oxohexanoate (rxn16807; conditional)
NADP + L-threo-7,8-Dihydrobiopterin <=> NADPH + H+ + Sepiapterin (rxn16835; conditional)
  requires: sepiapterin reductase (L-threo-7,8-dihydrobiopterin forming) (EC 1.1.1.325)
2 NADP + L-threo-Tetrahydrobiopterin <=> 2 NADPH + 2 H+ + 6-Pyruvoyltetrahydropterin (rxn16836; conditional)
  requires: sepiapterin reductase (L-threo-7,8-dihydrobiopterin forming) (EC 1.1.1.325)
H2O + 1-Methyladenosine <=> 1-Methyladenine + RIBOSE (rxn16848; gapfilling)
NADP + dTDP-6-deoxy-L-talose <=> NADPH + H+ + dTDP-4-oxo-L-rhamnose (rxn16855; gapfilling)
NAD + 3b-hydroxy-D5-steroids <=> NADH + H+ + 3-oxo-D5-steroids (rxn16856; gapfilling)
16alpha-Hydroxysteroid + NAD-P-OR-NOP <=> H+ + 16-Oxosteroid + NADH-P-OR-NOP (rxn16857; gapfilling)
17alpha,20alpha-Dihydroxypregn-4-en-3-one + NAD-P-OR-NOP <=> H+ + 17alpha-Hydroxyprogesterone + NADH-P-OR-NOP (rxn16858; gapfilling)
NAD + 3-alpha-hydroxy-5-beta-androstane-17-one <=> NADH + H+ + 5beta-Androstane-3,17-dione (rxn16859; gapfilling)
NADP + 7-Beta-Hydroxysteroids <=> NADPH + H+ + 7-Oxosteroids (rxn16864; gapfilling)
Androsterone + NAD-P-OR-NOP <=> H+ + Androstanedione + NADH-P-OR-NOP (rxn16865; gapfilling)
NAD + (S)-3-hydroxytetradecanoyl-CoA <=> NADH + H+ + 3-Oxotetradecanoyl-CoA (rxn16868; gapfilling)
15(S)-HETE + NAD-P-OR-NOP <=> H+ + 15-OxoETE + NADH-P-OR-NOP (rxn16870; gapfilling)
2 NADP + TETRA-H-BIOPTERIN <=> 2 NADPH + 2 H+ + Biopterin (rxn16871; gapfilling)
GDP-D-rhamnose + NAD-P-OR-NOP <=> H+ + GDP-4-dehydro-D-rhamnose + NADH-P-OR-NOP (rxn16882; gapfilling)
NADP + Lactaldehydes <=> NADPH + H+ + 2-Oxopropanal (rxn16883; gapfilling)
1,5-Anhydro-D-mannitol + NAD-P-OR-NOP <=> H+ + 1,5-Anhydro-D-fructose + NADH-P-OR-NOP (rxn16885; gapfilling)
NAD + Androstan-3alpha,17beta-diol <=> NADH + H+ + 17-BETA-HYDROXYANDROSTAN-3-ONE (rxn16892; gapfilling)
(R)-Pantolactone + Acceptor <=> 2-Dehydropantolactone + Donor-H2 (rxn16993; gapfilling)
2R-hydroxy-carboxylates + Acceptor <=> H+ + 2-Oxo-carboxylates + Donor-H2 (rxn16996; gapfilling)
2 GSH + H+ + A-LIPID-HYDROPEROXIDE <=> 2 H2O + Oxidized glutathione + Lipids (rxn17047; gapfilling)
O2 + 3-Hydroxy-2-methylpyridine-5-carboxylate + NADH-P-OR-NOP <=> 2-(Acetamidomethylene)succinate + NAD-P-OR-NOP (rxn17067; gapfilling)
2 O2 + 2 H+ + 5-Epiaristolochene + 2 NADH-P-OR-NOP <=> 2 H2O + Capsidiol + 2 NAD-P-OR-NOP (rxn17076; gapfilling)
NADPH + O2 + H+ + Oxosteroids <=> H2O + NADP + Steroid-Esters (rxn17085; gapfilling)
O2 + H+ + 4,4-Dimethyl-5alpha-cholest-7-en-3beta-ol + NADH-P-OR-NOP <=> H2O + 4beta-Hydroxymethyl-4alpha-methyl-5alpha-cholest-7-en-3beta-ol + NAD-P-OR-NOP (rxn17094; gapfilling)
O2 + 2 H+ + Sarpagan-17-ol + NADH-P-OR-NOP <=> H2O + Sarpagine + NAD-P-OR-NOP (rxn17103; gapfilling)
O2 + H+ + Phenylacetone + NADH-P-OR-NOP <=> H2O + benzylacetate + NAD-P-OR-NOP (rxn17108; gapfilling)
NADPH + O2 + H+ + (24R)-24-hydroxycholesterol => H2O + NADP + (24R)-cholest-5-ene-3-beta,7-alpha,24-triol (rxn17114; gapfilling)
O2 + 4-Anisic acid + Donor-H2 <=> H2O + Formaldehyde + 4-Hydroxybenzoate + Acceptor (rxn17130; gapfilling)
2 O2 + Latia luciferin + Donor-H2 <=> H2O + CO2 + Formate + H+ + Oxidized Latia luciferin + hn + Acceptor (rxn17132; gapfilling)
NADPH + O2 + 3 H+ + 7-O-Methylluteone <=> H2O + NADP + Dihydrofurano-Derivatives (rxn17141; gapfilling)
O2 + Thiophene-2-carbonyl-CoA + Donor-H2 <=> H2O + H+ + 5-Hydroxythiophene-2-carbonyl-CoA + Acceptor (rxn17142; gapfilling)
O2 + Taxa-4,11-diene + Donor-H2 <=> H2O + Taxa-4(20),11(12)-dien-5alpha-ol + Acceptor (rxn17143; gapfilling)
H2O + CDP-4-dehydro-3,6-dideoxy-D-glucose + NAD-P-OR-NOP <=> H+ + CDP-4-dehydro-6-deoxy-D-glucose + NADH-P-OR-NOP (rxn17146; gapfilling)
NADPH + 2 Oxidized-ferredoxins => NADP + H+ + 2 Reduced-ferredoxins (rxn17196; gapfilling)
Formate + Oxidized-cytochromes-c553 <=> CO2 + H+ + Reduced-cytochromes-c553 (rxn17203; gapfilling)
4-Methylcyclohexa-3,5-diene-1,2-cis-diol-1-carboxylic acid + NAD-P-OR-NOP <=> CO2 + 4-Methylcatechol + NADH-P-OR-NOP (rxn17222; gapfilling)
Flavan-3-ols + 2 NAD-P-OR-NOP <=> H+ + Anthocyanidins + 2 NADH-P-OR-NOP (rxn17224; gapfilling)
3 O2 + H+ + 6-(2-Amino-2-carboxyethyl)-7,8-dioxo-1,2,3,4,7,8-hexahydroquinoline- 2,4-dicarboxylate => 2 H2O + 2 H2O2 + 2,4,6-tricarboxylic-pyrrolo[2,3-5,6]quinoline 8,9-quinone (rxn17225; gapfilling)
H2O + 2-Benzazine + Acceptor <=> 1(2H)-Isoquinolinone + Donor-H2 (rxn17232; gapfilling)
H2O + Quinoline + Acceptor <=> 1(2H)-Isoquinolinone + Donor-H2 (rxn17233; gapfilling)
H2O + Quinaldate + Acceptor <=> H+ + Kynurenate + Donor-H2 (rxn17234; gapfilling)
H2O + Cinchonic acid + Acceptor <=> 2-Oxo-1,2-dihydroquinoline-4-carboxylate + Donor-H2 (rxn17235; gapfilling)
3-Oxo-5-Alpha-Steroids + Acceptor <=> 3-Oxo-Delta-4-Steroids + Donor-H2 (rxn17238; gapfilling)
Glycine + 2 Acceptor <=> CO2 + HCN + 2 Donor-H2 (rxn17241; gapfilling)
Thiomorpholine 3-carboxylate + NAD-P-OR-NOP <=> 2 H+ + 3,4-Dehydrothiomorpholine-3-carboxylate + NADH-P-OR-NOP (rxn17244; gapfilling)
H2O + NAD + Saccharopine <=> NADH + L-Glutamate + H+ + Allysine (rxn17247; gapfilling)
NADH + H+ + Acceptor <=> NAD + Donor-H2 (rxn17260; gapfilling)
NAD + Dihydro-Lipoyl-Proteins <=> NADH + H+ + Lipoyl-Protein-N6-lipoyllysine (rxn17269; gapfilling)
Chlorate + Donor-H2 <=> H2O + H+ + Chlorite + Acceptor (rxn17369; gapfilling)
H2O + Methyl-2-alpha-L-fucopyranosyl-beta-D-galactoside => L-Fucose + Methyl beta-D-galactoside (rxn17378; gapfilling)
UDP => UDP-GLUCOSE (rxn17379; gapfilling)
H2O + CPD-8574 <=> 2 H+ + CPD-8575 (rxn17380; gapfilling)
H2O + 2-Deoxy-alpha-D-glucoside <=> 2-Deoxy-D-glucose + Alcohols (rxn17385; gapfilling)
H2O + S-2-Haloacids <=> Halides + R-2-Hydroxyacids (rxn17387; gapfilling)
(S)-2-Hydroxyglutarate + Acceptor <=> 2-Oxoglutarate + Donor-H2 (rxn17388; gapfilling)
O2 + 2-Pyridone + Donor-H2 <=> H2O + 2,5-Dihydroxypyridine + Acceptor (rxn17389; gapfilling)
O2 + Ethylnitronate <=> Acetaldehyde + Nitrite + Unspecified-Degradation-Products (rxn17393; gapfilling)
H2O + NAD + 2-Oxoaldehyde <=> NADH + 2 H+ + 2-Oxo-carboxylates (rxn17396; gapfilling)
H2O + NADP + 2-Oxoaldehyde <=> NADPH + 2 H+ + 2-Oxo-carboxylates (rxn17397; gapfilling)
S-Adenosyl-L-methionine + DNA-Cytosines <=> S-Adenosyl-homocysteine + H+ + DNA-N4-Methylcytosine (rxn17403; gapfilling)
S-Adenosyl-L-methionine + Cytochrome-c-L-methionine <=> S-Adenosyl-homocysteine + Cytochrome-c-S-methyl-methionine (rxn17406; gapfilling)
S-Adenosyl-L-methionine + Cytochrome-c-arginines <=> S-Adenosyl-homocysteine + H+ + Cytochrome-c-N-O-methyl-arginines (rxn17407; gapfilling)
S-Adenosyl-L-methionine + Histone-L-arginines <=> S-Adenosyl-homocysteine + H+ + Histone-N-o-methyl-arginines (rxn17408; gapfilling)
S-Adenosyl-L-methionine + Myelin-L-arginines <=> S-Adenosyl-homocysteine + H+ + Myelin-N-o-methyl-arginines (rxn17409; gapfilling)
S-Adenosyl-L-methionine + RubosCO-lysine <=> S-Adenosyl-homocysteine + RubisCO-N6-methyl-L-lysine (rxn17410; gapfilling)
S-Adenosyl-L-methionine + Phospholipid-Olefinic-Fatty-Acids <=> S-Adenosyl-homocysteine + H+ + CPD-8190 (rxn17416; gapfilling)
S-Adenosyl-L-methionine + tRNA-guanosine18 <=> S-Adenosyl-homocysteine + H+ + 2-O-Methylguanosine18 (rxn17420; gapfilling)
S-Adenosyl-L-methionine + Cytochrome-c-L-lysine <=> S-Adenosyl-homocysteine + H+ + Cytochrome-c-N6-methyl-lysine (rxn17422; gapfilling)
S-Adenosyl-L-methionine + CPD-8580 <=> S-Adenosyl-homocysteine + H+ + CPD-8581 (rxn17423; gapfilling)
S-Adenosyl-L-methionine + m7G(5')pppAm <=> S-Adenosyl-homocysteine + H+ + m7G(5')pppm6Am (rxn17425; gapfilling)
DNA-6-O-Methyl-Guanines + PROT-CYS <=> DNA-Guanines + Protein-S-methyl-L-cysteine (rxn17426; gapfilling)
S-Adenosyl-L-methionine + rRNA-Holder <=> S-Adenosyl-homocysteine + 2-o-methyladenosine-rRNAs (rxn17430; gapfilling)
S-Adenosyl-L-methionine + 8-Hydroxyfurocoumarins <=> S-Adenosyl-homocysteine + H+ + 8-Methoxyfurocoumarins (rxn17431; gapfilling)
S-Adenosyl-L-methionine + PROTEIN-L-BETA-ISOASPARTATES <=> S-Adenosyl-homocysteine + H+ + PROTEIN-L-BETA-ISOSPARTATE-METHYL-ESTERS (rxn17436; gapfilling)
S-Adenosyl-L-methionine + Phospholipid-Olefinic-Fatty-Acids <=> S-Adenosyl-homocysteine + H+ + Phospholipid-Cyclopropane-Fatty-Acids (rxn17437; gapfilling)
CoA + O-Sinapoylglucarolactone => H+ + Sinapoyl-CoA + 1,5-glucarolactone (rxn17455; gapfilling)
1-Alkyl-2-arachidonyl-sn-glycero-3-phosphocholine + 1-Alkyl-sn-glycero-3-phosphoethanolamine <=> 1-Alkyl-2-arachidonyl-sn-glycero-3-phosphoethanolamine + 1-Alkyl-sn-glycero-3-phosphocholines (rxn17458; gapfilling)
3 Malonyl-CoA + N-Methylanthraniloyl-CoA <=> 4 CoA + 3 CO2 + 1,3-Dihydroxy-N-methylacridone (rxn17463; gapfilling)
Malonyl-CoA + Anthocyanidin-3-O-beta-D-glucosides <=> CoA + Anthocyanidin-malonyl-beta-D-glucosides (rxn17466; gapfilling)
D-Glutamine + D-GLUTAMYL-PEPTIDE <=> NH3 + 5-GLUTAMYL-D-GLUTAMYL-PEPTIDE (rxn17488; gapfilling)
Glycine => GSH (rxn17491; gapfilling)
1-4-alpha-D-Glucan <=> Cyclodextrins (rxn17549; gapfilling)
all-trans decaprenyl phosphate => beta-D-Mannosylphosphodecaprenol (rxn17557; gapfilling)
GDP-beta-L-fucose + GnGn-GP <=> GDP + 2 H+ + N(4)-{N-acetyl-beta-D-glucosaminyl-(1,2)-alpha-D-mannosyl-(1,3)-[N-acetyl-beta-D-glucosaminyl-(1,2)-alpha-D-mannosyl-(1,6)]-beta-D-mannosyl-(1,4)-N-acetyl-beta-D-glucosaminyl-(1,4)-[alpha-L-fucosyl-(1,3)]-N-acetyl-beta-D-glucosaminyl}asparagine (rxn17566; gapfilling)
GDP-beta-L-fucose + Protein-Serines <=> GDP + H+ + L-fucose-protein-serine (rxn17570; gapfilling)
NDP-glucoses <=> Nucleoside-Diphosphates (rxn17587; gapfilling)
D-fructofuranosyl-2-1-D-glucopyranosides <=> D-fructofuranosyl-26-D-glucopyranosides (rxn17588; gapfilling)
GDP-beta-L-fucose + GnGn-GP <=> GDP + 2 H+ + N4-{N-acetyl-beta-D-glucosaminyl-(1,2)-alpha-D-mannosyl-(1,3)-[N-acetyl-beta-D-glucosaminyl-(1,2)-alpha-D-mannosyl-(1,6)]-beta-D-mannosyl-(1,4)-N-acetyl-beta-D-glucosaminyl-(1,4)-[alpha-L-fucosyl-(1,6)]-N-acetyl-beta-D-glucosaminyl}asparagine (rxn17611; gapfilling)
S-Adenosyl-L-methionine + tRNA-uridines <=> H+ + 5-Methylthioadenosine + CPD-8539 (rxn17639; gapfilling)
Porphyrans <=> Sulfate + H+ + Porphyran-With-Anhydrogalactose-Residues (rxn17645; gapfilling)
ATP + 3-H-3-M-GLUTARYL-COA-REDUCTASES <=> ADP + 3-H-3-M-GLUTARYL-COA-REDUCTASES-P (rxn17661; gapfilling)
PPi + Purine-Ribonucleosides <=> Phosphate + H+ + Purine-Mononucleotides (rxn17664; gapfilling)
Phosphoramidate + Hexoses => NH3 + Alpha-Hexose-1-Phosphates (rxn17675; gapfilling)
ATP + Beta-adrenergic-receptors <=> ADP + Beta-adrenergic-receptors-P (rxn17684; gapfilling)
ATP + G-protein-coupled-receptors <=> ADP + Phos-G-protein-coupled-receptors (rxn17685; gapfilling)
ATP + Elongation-factor-2 <=> ADP + Elongation-factor-2-P (rxn17688; gapfilling)
ATP + mitogen-activated-protein-kinase-kinase <=> ADP + mitogen-act-protein-kinase-kinase-P (rxn17689; gapfilling)
ATP + LDL-receptor-L-serine <=> ADP + H+ + LDL-receptor-O-phospho-L-serine (rxn17690; gapfilling)
ATP + Receptor-proteins <=> ADP + Phosphorylated-receptor-proteins (rxn17691; gapfilling)
ATP + Branched-chain-2-keto-acid-deHase <=> ADP + Branched-chain-2-keto-acid-deH-P (rxn17692; gapfilling)
ATP + Tyrosine-3-monooxygenases <=> ADP + Phosphorylated-tyrosine-3-monooxygenases (rxn17693; gapfilling)
ATP + Myosin-heavy-chains <=> ADP + Myosin-heavy-chain-phosphates (rxn17694; gapfilling)
AMP + Nucleoside-Triphosphates <=> ADP + Nucleoside-Diphosphates (rxn17701; gapfilling)
Gentamycins + Nucleoside-Triphosphates <=> PPi + H+ + 2-NUCLEOTIDYLGENTAMICIN (rxn17710; gapfilling)
Phosphate <=> Nucleoside-Diphosphates (rxn17714; gapfilling)
CDPcholine + 1-ALKENYL-2-ACYLGLYCEROL <=> CMP + H+ + PLASMENYLCHOLINE (rxn17722; gapfilling)
H2O + ATP + Selenide <=> Phosphate + AMP + 2 H+ + Selenophosphate (rxn17725; gapfilling)
H2O + ATP + Alpha-D-Glucans <=> Phosphate + AMP + 2 H+ + Phospho-alpha-glucans (rxn17726; gapfilling)
H2O + 2,4-Diaminopentanoate + NAD-P-OR-NOP <=> NH3 + H+ + 2-amino-4-ketopentanoate + NADH-P-OR-NOP (rxn17740; gapfilling)
3-Dehydro-L-gulonate + NAD-P-OR-NOP <=> H+ + 2,3-Dioxo-L-gulonate + NADH-P-OR-NOP (rxn17750; gapfilling)
O2 + 3-Hydroxybenzoate + Donor-H2 <=> H2O + 2,3-Dihydroxybenzoate + Acceptor (rxn17755; gapfilling)
H2O + (S)-3-Hydroxy-2-methylpropionyl-CoA => CoA + H+ + (S)-3-Hydroxyisobutyric acid (rxn17759; gapfilling)
3-Oxo-5-Beta-Steroids + Acceptor <=> 3-Oxo-Delta-4-Steroids + Donor-H2 (rxn17768; gapfilling)
3-Oxosteroids + Acceptor <=> 3-Oxo-Delta-1-Steroids + Donor-H2 (rxn17772; gapfilling)
H2O + CPD-8573 <=> Acetate + H+ + CPD-8572 (rxn17776; gapfilling)
H2O + Feruloyl-polysaccharides <=> 2 H+ + Ferulate + Polysaccharides (rxn17779; gapfilling)
H2O + Cutins <=> Cutin-Monomers (rxn17780; gapfilling)
H2O => (R)-3-Hydroxybutanoate (rxn17781; gapfilling)
H2O <=> Poly-3-hydroxyoctanoate (rxn17782; gapfilling)
3-ACYLOXYACYL-GROUP-OF-BACTERIAL-TOXIN <=> 3-HYDROXYACYL-GROUP-OF-BACTERIAL-TOXIN + Fatty-Acids (rxn17783; gapfilling)
H2O <=> Nucleoside-Monophosphates (rxn17791; gapfilling)
(nothing) <=> Nucleoside-Monophosphates (rxn17792; gapfilling)
RNASE-II-DEGRADATION-SUBSTRATE-MRNA <=> Nucleoside-Monophosphates (rxn17795; gapfilling)
H2O + RNA-DNA-hybrids <=> DNA-Holder + RNA-Fragments (rxn17796; gapfilling)
mRNAs-With-PolyA-Tails <=> AMP (rxn17798; gapfilling)
tRNA-precursors <=> Nucleoside-Monophosphates + tRNA-Holder (rxn17799; gapfilling)
H2O <=> 3-Prime-Ribonucleoside-Monophosphates (rxn17802; gapfilling)
H2O + Palmitoyl-proteins <=> Palmitate + General-Protein-Substrates (rxn17812; gapfilling)
Double-Stranded-DNAs <=> 5-phosphodinucleotides + 5-phosphooligonucleotides (rxn17813; gapfilling)
Double-Stranded-DNA-with-5-CC-3s <=> 5-phosphooligonucleotides (rxn17818; gapfilling)
H2O + Double-Stranded-DNAs <=> 3-phosphooligonucleotides + 5-hydroxyoligonucleotides (rxn17820; gapfilling)
DNA-Combined-With-Exogenous-DNA <=> Resolution-of-Recombinational-Junction (rxn17822; gapfilling)
H2O + Supercoiled-Plasma-DNAs <=> Linear-DNA-Duplexes (rxn17823; gapfilling)
H2O + DNA-With-Cyclobutane-Pyrimidine-Dimers <=> 5-Phospho-terminated-DNAs (rxn17824; gapfilling)
mRNAs <=> mRNA-Fragments (rxn17826; gapfilling)
H2O + tRNA-precursors <=> SS-Oligoribonucleotides + mature-tRNA (rxn17827; gapfilling)
RNASE-E-DEGRADATION-SUBSTRATE-MRNA <=> ssRNAs (rxn17828; gapfilling)
H2O + 2-O-Methyl-RNAs <=> Nucleoside-Monophosphates (rxn17830; gapfilling)
RNASE-III-MRNA-PROCESSING-SUBSTRATE <=> RNASE-III-PROCESSING-PRODUCT-MRNA + 2 ssRNAs (rxn17831; gapfilling)
H2O + RNA-DNA-hybrids <=> DNA-Holder + Nucleoside-Monophosphates (rxn17833; gapfilling)
H2O + Poly-A-Tails <=> Oligonucleotides (rxn17836; gapfilling)
tRNA-precursors <=> Ribonucleotides + tRNA-Holder (rxn17837; gapfilling)
2 H2O + 5S-RRNA-Precursors <=> Mature-5S-rRNAs + 2 Oligonucleotides (rxn17838; gapfilling)
H2O + 28S-rRNAs <=> 28S-rRNA-Fragments (rxn17840; gapfilling)
mRNAs <=> 2 ssRNAs (rxn17843; gapfilling)
H2O + tRNA-precursors <=> 3-phosphooligonucleotides + 5-hydroxyoligonucleotides (rxn17845; gapfilling)
H2O + Poly-A-Tails <=> 3'-AMP (rxn17846; gapfilling)
CPD0-2350 <=> Pre-tRNA-3-prime-half-molecules + Pre-tRNA-5-prime-half-molecules + tRNA-Introns (rxn17847; gapfilling)
H2O + H-M-glutaryl-CoA-reductase-phosphates <=> Phosphate + H-M-glutaryl-CoA-reductases (rxn17851; gapfilling)
H2O + Phospho-3-Methyl-2-Oxobut-Dehydrogenases <=> Phosphate + 3-Methyl-2-Oxobut-Dehydrogenases (rxn17852; gapfilling)
H2O + CPD-538 => L-Serine + H+ + Phosphoethanolamine (rxn17862; gapfilling)
H2O + Cyclic-3-5-Ribonucleoside-Monophosphates <=> H+ + Nucleoside-Monophosphates (rxn17864; gapfilling)
H2O + Cyclic-2-3-Ribonucleoside-Monophosphates <=> H+ + 2-Prime-Ribonucleoside-Monophosphates (rxn17865; gapfilling)
H2O + 2',3'-Cyclic GMP => H+ + guanosine 2'-monophosphate (rxn17866; gapfilling)
H2O + 2',3'-Cyclic CMP => H+ + 2'-Cytidylic acid (rxn17867; gapfilling)
H2O + 2',3'-Cyclic UMP => H+ + Uridine 2'-phosphate (rxn17868; gapfilling)
H2O + 1-Alkyl-sn-glycero-3-phosphoethanolamine <=> H+ + Aminoethanol + 1-Alkyl-sn-glycerol-3-phosphates (rxn17874; gapfilling)
CPD-13005 <=> Sulfate + CELLULOSE (rxn17889; gapfilling)
H2O + Mannan <=> mannobiose (rxn17892; gapfilling)
H2O + 16-alpha-D-Mannosyloligosaccharides <=> alpha-D-Mannose + alpha1,6-D mannobiose (rxn17893; gapfilling)
H2O + Blood-Group-SubstanceA <=> Oligosaccharides (rxn17894; gapfilling)
H2O + Glc3Man9GlcNAc2 <=> Glc2Man9GlcNAc2 + D-Glucose (rxn17896; gapfilling)
H2O + Protein-a-D-glucosyl-1-2-b-D-galactosyls <=> beta-D-Glucose + Protein-b-D-galactosyl-L-hydroxylysines (rxn17897; gapfilling)
H2O + Galactosaminoglycans <=> Oligomers-Of-Galactosamines (rxn17898; gapfilling)
H2O + DEXTRAN <=> Dextran-Fragments (rxn17899; gapfilling)
H2O + 3-Alpha-L-Fucosyl-NAc-Glycoprotein <=> L-Fucose + N-acetyl-a-D-glucosaminyl-glycoproteins (rxn17900; gapfilling)
H2O + Mannosyl9-Nacetylglucosaminyl2 => MANNOSE + Mannosyl8-Nacetylglucosaminyl2 (rxn17901; gapfilling)
2 H2O + Mannosyl5-N-acetyl-glucosamine2-R <=> 2 alpha-D-Mannose + Mannosyl3-N-acetyl-glucosamine2-R (rxn17902; gapfilling)
H2O + DEXTRAN <=> alpha-D-Glucose (rxn17903; gapfilling)
H2O => Amylotriose (rxn17904; gapfilling)
H2O + Polymannuronates <=> D-Mannuronate (rxn17906; gapfilling)
H2O + KDO-Containing-Capsular-Polysaccharides <=> Tetrasaccharides-with-repeating-units (rxn17907; gapfilling)
polysialic-acid <=> fragments-of-polysialic-acid (rxn17909; gapfilling)
H2O + Glc-Man9-GlcNAcs <=> Glcalpha1-3Man + Glc-Man8-GlcNAcs (rxn17910; gapfilling)
Chitosan <=> 2 Chitosan-fragments (rxn17912; gapfilling)
H2O + Pullulans <=> Panose (rxn17914; gapfilling)
H2O => MANNOSE (rxn17917; gapfilling)
H2O + Alpha-D-Glucuronides <=> Alcohols + GLUCURONATE (rxn17918; gapfilling)
H2O + Poly-ADP-Riboses <=> ADPribose + Oligo-ADP-Rib (rxn17924; gapfilling)
H2O + 3-Deoxyoctulosonyl-Lipopolysaccharides <=> KDO + Lipopolysaccharides (rxn17925; gapfilling)
H2O + Beta-Galactofuranosides <=> beta D-Galactose + RH (rxn17926; gapfilling)
H2O + CPD-7263 <=> Mannobiose + CPD-7265 (rxn17931; gapfilling)
(nothing) => D-Fructose (rxn17932; gapfilling)
H2O => D-Fructose (rxn17933; gapfilling)
H2O + beta-D-xylopyranosyl-(1->4)-beta-D-xylopyranosyl-(1->4)-beta-D-xylopyranose-oligosaccharide <=> beta-D-Xylose + beta-D-xylopyranosyl-(1->4)-beta-D-xylopyranose-oligosaccharide (rxn17934; gapfilling)
H2O + 7-beta-D-apiofuranosyl-(1->6)-beta-D-glucopyranosyloxy) isoflavonoid => H+ + beta-D-apiofuranosyl-(1->6)-D-glucose + dalnigrein (rxn17939; gapfilling)
H2O + Lambda-Carrageenan <=> neo-lambda-carratetraose + neo-lambda-carrahexaose (rxn17940; gapfilling)
(nothing) => MANNOSE (rxn17942; gapfilling)
H2O + Galactans <=> (1,6)-beta-galactobiose + beta-L-galactose (rxn17943; gapfilling)
(nothing) => GLUM (rxn17944; gapfilling)
H2O + Peptidoglycans <=> N-Acetyl-D-glucosamine + Peptidoglycan-With-Cleaved-Nac (rxn17945; gapfilling)
H2O + Sialyloligosaccharides <=> Neu5Ac + Oligosaccharides (rxn17946; gapfilling)
H2O + Beta-D-glucosides <=> beta-D-Glucose + Non-Glucosylated-Glucose-Acceptors (rxn17947; gapfilling)
H2O + Galactosylated-Galactose-Acceptors <=> beta D-Galactose + Non-Galactosylated-Galactose-Acceptors (rxn17950; gapfilling)
H2O + Alpha-D-Mannosides <=> alpha-D-Mannose + RH (rxn17951; gapfilling)
H2O + Beta-D-Mannosides <=> beta-D-Mannose + RH (rxn17952; gapfilling)
beta-D-Xylose => H2O + 1-4-D-xylooligosaccharides (rxn17960; gapfilling)
H2O + Beta-D-fucosides <=> beta-D-Fucose + RH (rxn17961; gapfilling)
H2O + Alpha-L-Rhamnosides <=> alpha-L-Rhamnose + RH (rxn17962; gapfilling)
H2O + Beta-L-Rhamnosides <=> beta-L-Rhamnose + RH (rxn17963; gapfilling)
H2O + Fucoidans <=> Fucoses + Oligosaccharides + a-fucose-sulfate (rxn17964; gapfilling)
H2O + D-GALACTOSYL-D-GALACTOSYL-D-GLUCOSYL-N-A <=> beta D-Galactose + Lactosyl-Ceramides (rxn17965; gapfilling)
H2O + ALPHA_ACETYLGLUCOSAMINIDES <=> N-acetyl-alpha-D-glucosamine + RH (rxn17968; gapfilling)
H2O + N-Acetyl-beta-D-Hexosaminides <=> N-acetyl-beta-D-hexosamines + RH (rxn17969; gapfilling)
H2O + beta-Acetylgalactosaminides <=> N-acetyl-D-galactosamine + RH (rxn17971; gapfilling)
H2O + 3-D-glucuronosyl-N2-,6-disulo-beta-D-glucosamine <=> GLUCURONATE + N6-O-disulfo-D-glucosamine (rxn17974; gapfilling)
H2O + Pullulans <=> alpha-D-glucopyranosyl-(1->4)-[alpha-D-glucopyranosyl-(1->6)]-D-glucose (rxn17976; gapfilling)
Beta-D-glucan-w-C-3-substitution <=> 2 Beta-D-Glucans (rxn17978; gapfilling)
H2O => Maltotetraose (rxn17979; gapfilling)
H2O + Levan <=> Levanbiose (rxn17981; gapfilling)
H2O + Levan <=> Fructooligosaccharides (rxn17982; gapfilling)
H2O => Maltose (rxn17983; gapfilling)
H2O + DEXTRAN <=> Glucose (rxn17985; gapfilling)
H2O + 1-2-Beta-D-Glucans <=> Oligosaccharides (rxn17986; gapfilling)
H2O + 1-3-D-xylooligosaccharides <=> beta-D-Xylose (rxn17987; gapfilling)
H2O + Lichenin <=> Short-glucans (rxn17988; gapfilling)
(nothing) => beta-D-Glucose (rxn17989; gapfilling)
1-6-beta-D-Glucan <=> Oligomers-Of-16beta-D-Glucans (rxn17990; gapfilling)
H2O + Mannan <=> 16-Alpha-D-Mannan-Backbones + MANNOSE (rxn17992; gapfilling)
Mannan <=> Short-Mannan (rxn17993; gapfilling)
(nothing) => beta-D-Fructose (rxn17996; gapfilling)
(nothing) => alpha-D-Glucose (rxn18001; gapfilling)
H2O => Gal-1->2-(GlcUA-1->2)-Man-1->3-Gal (rxn18002; gapfilling)
H2O + Arabinogalactan <=> a-galctotetrose (rxn18003; gapfilling)
H2O + O-[-2-acetamido-3-O-(D-1-carboxyethyl)-2-deoxy-beta-D-glucopyranosyl]-2-deoxy-D-glucose <=> N-Acetyl-D-glucosamine + N-Acetylmuramate (rxn18005; gapfilling)
H2O + DEXTRAN <=> Brachiose (rxn18006; gapfilling)
H2O + DEXTRAN <=> Isomaltosaccharide (rxn18007; gapfilling)
H2O + a-glycopeptide-D-mannosyl-Nsup4sup-N-ace <=> CPD-14375 + N-acetyl-D-glucosamine-asparagine (rxn18008; gapfilling)
H2O + CPD-10685 <=> 3-O-beta-D-galactosyl-N-acetyl-alpha-D-galactosamine + Protein-L-serines (rxn18009; gapfilling)
H2O => Maltohexaose (rxn18011; gapfilling)
H2O + L-Arabinans <=> 1-5-L-Arabinooligosaccharides (rxn18012; gapfilling)
H2O + Pyrimidine-nucleotides <=> ribose-5-phosphate + Pyrimidines (rxn18014; gapfilling)
H2O + DNA-With-Hypoxanthines <=> HYXN + AP-Site-Created (rxn18015; gapfilling)
H2O + DNA-With-Pyrimidine-Dimers <=> DNA-containing-abasic-Sites (rxn18016; gapfilling)
H2O + DNA-with-Alkylated-Adenines <=> 3-Methyladenine + DNA-N (rxn18017; gapfilling)
H2O + Alkylated-DNAs <=> Alkylated-Bases + DNA-N (rxn18018; gapfilling)
H2O + DNA-containing-diamino-hydro-formamidops <=> 2,6-diamino-4-hydroxy-5-formamidopyrimidine + DNA-N (rxn18019; gapfilling)
H2O + epoxides <=> glycols (rxn18021; gapfilling)
H2O + 1-Alkenylglycerophosphoethanolamines <=> Glycerophosphoethanolamine + Aldehydes (rxn18023; gapfilling)
H2O <=> Amino-Acids-20 (rxn18026; gapfilling)
(nothing) <=> Amino-Acids-20 (rxn18027; gapfilling)
H2O + Protein-With-N-Terminal-Tryptophans <=> L-Tryptophan + H+ + Peptides (rxn18030; gapfilling)
H2O + Protein-With-N-Terminal-Met <=> L-Methionine + H+ + Peptides (rxn18031; gapfilling)
H2O + Protein-With-N-Terminal-D-AminoAcids <=> H+ + D-Amino-Acids + Peptides (rxn18032; gapfilling)
(nothing) <=> POLYPEPTIDE (rxn18033; gapfilling)
(nothing) <=> Alpha-Amino-Acids (rxn18034; gapfilling)
H2O + L-PROLYL-PEPTIDES <=> L-Proline + Peptides (rxn18036; gapfilling)
H2O + L-Glutamyl-Peptides <=> L-Glutamate + 2 H+ + Peptides (rxn18037; gapfilling)
H2O + Dipeptides-With-Met-Amino <=> L-Methionine + Amino-Acids-20 (rxn18038; gapfilling)
H2O + met-ala <=> L-Alanine + L-Methionine (rxn18039; gapfilling)
H2O + gly-asn <=> Glycine + L-Asparagine (rxn18041; gapfilling)
H2O + gly-pro <=> Glycine + L-Proline (rxn18042; gapfilling)
H2O + Glu-Glu <=> 2 L-Glutamate (rxn18043; gapfilling)
H2O + ala-thr <=> L-Alanine + L-Threonine (rxn18044; gapfilling)
H2O + gly-glu <=> L-Glutamate + Glycine (rxn18045; gapfilling)
H2O + Dipeptides-With-Hist-C-Terminal-Position <=> L-Histidine + Amino-Acids-20 (rxn18047; gapfilling)
H2O + Dipeptides-With-Asp-At-N-Terminal <=> L-Aspartate + Amino-Acids-20 (rxn18048; gapfilling)

These steps belong to the pathway Other reactions. (part 4 of 37)